LysW-L-ornithine amidohydrolase
KEGG reaction R10933

Equation:
LysW-L-ornithine + H2O <=> L-Ornithine + alpha-Aminoadipate carrier protein LysW

Compounds:
- H2O (C00001, H2O)
- L-Ornithine (C00077, C5H12N2O2)
- alpha-Aminoadipate carrier protein LysW (C19885, C5H8NO4R)
- LysW-L-ornithine (C20951, C10H18N3O5R)

Substrate-product pairs:
- L-Ornithine / LysW-L-ornithine (RC00064)
- alpha-Aminoadipate carrier protein LysW / LysW-L-ornithine (RC00090)

Pathways:
- Arginine biosynthesis (map00220)
- Metabolic pathways (map01100)
- 2-Oxocarboxylic acid metabolism (map01210)
- Biosynthesis of amino acids (map01230)

Modules:
- Ornithine biosynthesis, mediated by LysW, glutamate => ornithine (M00763)

Enzymes:
- [amino group carrier protein]-ornithine hydrolase (EC 3.5.1.132)

Orthologs:
- [amino group carrier protein]-lysine/ornithine hydrolase (lysK, argE, K05831)

Cross-references:
- RHEA: 52679
